A human disease entry

Genes
  CSTB (cystatin B)

This disease is Unverricht-Lundborg disease.
KEGG disease H01995
Also called: Epilepsy, progressive myoclonic 1
Category: Nervous system disease

Unverricht-Lundborg disease (ULD), also known as progressive myoclonic epilepsy type 1 (EPM1), is an autosomal recessively inherited neurodegenerative disorder characterized by age of onset from 6 to 16 years, stimulus-sensitive myoclonus, and tonic-clonic epileptic seizures. The mutations in the CSTB gene encoding cystatin B are responsible for this disease.

Parent group
  Progressive myoclonic epilepsy

Classification
  Human diseases in ICD-11 classification > 08 Diseases of the nervous system > Epilepsy or seizures > 8A61  Genetic or presumed genetic syndromes primarily expressed as epilepsy

Cross-references
  ICD-11: 8A61.41
  MeSH: D020194
  OMIM: 254800

References
  Pennacchio LA et al. Mutations in the gene encoding cystatin B in progressive myoclonus epilepsy (EPM1) Science 271:1731-4 (1996) PMID:8596935
  Kalviainen R et al. Clinical picture of EPM1-Unverricht-Lundborg disease. Epilepsia 49:549-56 (2008) doi:10.1111/j.1528-1167.2008.01546.x
